Pathway figure: Regulatory Processes of the Canonical Wnt/Beta-Catenin Pathway and Photobiomodulation in Diabetic Wound Repair
Paper: Regulatory Processes of the Canonical Wnt/β-Catenin Pathway and Photobiomodulation in Diabetic Wound Repair. Sandy Winfield Jere, et al. Int J Mol Sci. 2022 Apr;23(8):4210. PMC9028270, F3

Caption: Probable effect of PBM on cellular Wnt/β-catenin signalling in fibroblasts during diabetic chronic wound healing. Wnt/β-catenin signalling is reduced (OFF) in fibroblasts from chronic diabetic wounds. PBM initiates fibroblast increased mitochondrial activity, resulting in increased reactive oxygen species (ROS), nitric oxide (NO) and adenosine triphosphate (ATP), which activates nuclear gene transcription. Increased release of cytokines and growth factors including Wnt ligands activates Wnt/β-catenin signalling (ON) and cytoplasmic accumulation and translocation of β-catenin into the nucleus. In the nucleus, β-catenin forms an active transcriptional complex with T cell-specific factor (TCF) and lymphoid enhancer-binding factor 1 (LEF1) for protein transcription, resulting in cellular proliferation, migration and survival.
